Curated chemical-gene interactions, Comparative Toxicogenomics Database
Organism: Cavia

Interactions in context:
- the compound binds to and results in decreased activity of ADRB1 protein (PMID 2888869)

Compound: cicloprolol (MeSH C053708)
